Organism: Homo sapiens
Source: HPMR, subsubclass

Members (14):
ASGR1, ASGR2, CD207, CLEC10A, CLEC12A, CLEC1B, CLEC2D, CLEC4M, CLEC5A, COLEC12, FCER2, FOLR1, KLRB1, KLRF1

Category: c-lectinn-containing scavenger receptors